Pathway: Purine metabolism
Organism: Salmonella choleraesuis (strain SC-B67)

Class: Purine metabolism

Member: Guanylate kinase, gene gmk (SCH_3664), UniProt Q57I92, EC 2.7.4.8
  GMP + ATP = GDP + ADP [RHEA:20780]
  dZMP + ATP = dZDP + ADP [RHEA:67640]
  Location: Cytoplasm
  Evidence for the pathway: by similarity
Member: Nucleoside diphosphate kinase, gene ndk (SCH_2523), UniProt Q57LI3, EC 2.7.4.6
  dZDP + ATP = dZTP + ADP [RHEA:67644]
  a 2'-deoxyribonucleoside 5'-diphosphate + ATP = a 2'-deoxyribonucleoside 5'-triphosphate + ADP [RHEA:44640]
  a ribonucleoside 5'-diphosphate + ATP = a ribonucleoside 5'-triphosphate + ADP [RHEA:18113]
  Cofactors: Mg(2+)
  Location: Cytoplasm
  Evidence for the pathway: by similarity
